Vitamin K 1
Gallus gallus, Comparative Toxicogenomics Database, MeSH D010837

Interactions in context:
- Vitamin K 1 inhibits the reaction [Streptozocin results in decreased expression of INS protein] (PMID 38037266)
- Vitamin K 1 inhibits the reaction [Streptozocin results in increased expression of VEGFA protein] (PMID 38037266)

Effects on cell and tissue processes:
- Vitamin K 1 inhibits the reaction [[Streptozocin results in increased lipid oxidation] which results in increased abundance of Malondialdehyde], in Embryo, Nonmammalian (PMID 38037266)
